Type: chemical
Organism: Homo sapiens

Targets:
1. [this chemical] down-regulates the activity of PGF by chemical inhibition. PMID 22813448
2. [this chemical] down-regulates the activity of VEGFA by chemical inhibition. PMID 22813448
3. [this chemical] down-regulates the activity of VEGFB by chemical inhibition. PMID 22813448

Regulator: Aflibercept
Identifier: SID:134445687